Metformin inhibiting cancer invasion and migration
Mechanisms of metformin inhibiting cancer invasion and migration. Yong Chang Chen, et al. Am J Transl Res. 2020;12(9):4885-4901. PMC7540116, F3

Mechanisms of metformin inhibiting cancer invasion and migration. Metformin inhibits cancer invasion and migration by activation of AMPK and inhibition of EMT processes. In addition, metformin also inhibits invasion and migration through these pathways. Such as, metformin works by inhibiting MALAT1/miR-142-3p or by inducing DNA methylation to antagonizes H19/let-7 axis; and the oncogene YAP promoter is inhibited by metformin by competing with IRF-1. It also reduced SUV39H1 by inhibiting integrin-FAK signaling. By inhibiting HIF-1α, metformin affects CAIX and PKM2 signals to achieve the effect of inhibiting invasion and migration. Metformin works by alleviating oxidative stress and inflammatory signaling through the COX2 pathway. Moreover, Ca2+ dependent PKCα/ERK and JNK/AP-1 signaling pathways are inhibited by metformin. MALAT1, metastasis-related lung adenocarcinoma transcript 1; H19, long non-coding RNA H19; IRF-1, interferon regulatory factor-1; SUV39H1, H3 Lys9 histone methyltransferase; HIF-1α, hypoxia inducible factor-1.

Automatic matches of the figure's words to Homo sapiens gene names (unchecked): SMAD2, SMAD3, STAT3, SMAD4, MTOR, H19, MALAT1, TSC2, MT-CO2, ICAM1, HMGA2, MYC
